PF-429242
Chlorocebus, Comparative Toxicogenomics Database, MeSH C570314

Effects on cell and tissue processes:
- PF-429242 results in decreased viral process, in Vero Cells (PMID 28507114)
